Possible Homo sapiens genes, matched automatically to the figure's text: C3, CS, CD59

Caption: The role of complement in diabetic kidney disease. Clinical manifestations of diabetic kidney disease include arteriole hyalinosis, mesangial expansion, glomerular basement membrane (GBM) thickening, podocyte loss, glomerular hyperfiltration, albuminuria (or proteinuria), immune cell recruitment, interstitial fibrosis, and tubular atrophy (Top). Complement activation within podocytes and glomerular endothelial cells is noted in DKD (Bottom Left). Diabetes induced downregulation of the C3 convertase inhibitor, DAF, leads to aberrant C3 hydrolysis and subsequent C3a/C3aR signaling in podocytes. Additionally, hyperglycemia induced mannose binding lectin (MBL) activation further propagates the lectin pathway. C3a/C3aR signaling decreases cAMP activity, increasing reactive oxidative species (ROS) production within the mitochondria while similarly inducing IL-1β signaling leading to f-actin remodeling. Cytoskeletal rearrangement eventually leads to podocyte loss and sclerosis after continuous inflammatory insult. Podocyte sclerosis is further promoted by crosstalk with glomerular endothelial cells exposed to hyperglycemia. Paracrine communication of profibrotic factors is promoted by C5a/C5aR and C3a/C3aR signaling similarly leading to fibrosis of glomerular endothelial cells themselves. C3aR and C5aR inhibitors as well as upstream C1-INH and OMS721 complement targets may help relieve glomerulosclerosis. Complement activation within tubular epithelial cells is noted in DKD (Bottom Right). Hyperglycemia induces activates complement through enhanced MBL activity. Eventual C5 hydrolysis leads to C5a/C5aR signaling promoting proinflammatory chemokine secretion and TGF-β mediated interstitial fibrosis. The inflammatory response encourages immune cell recruitment leading to cellular infiltrates. The increased glycation events also decrease activation of the membrane attack complex (MAC)-inhibitor, CD59. The combined MAC formation and immune cell infiltration encourage tubular cell lysis and apoptosis. C5aR inhibitors, Eculizumab, DPP-4 inhibitors, C1-INH, and OMS721 may improve disease progression by uncoupling some of these pathogenic mechanisms.
Paper: Complement, a Therapeutic Target in Diabetic Kidney Disease. Kelly Budge, et al. Front Med (Lausanne). 2020;7:599236. PMC7858668, F1
Pathway figure: Complement in diabetic kidney disease
